PUS9 (SGD:S000002194)
GO-CAM causal activity model. Organism: Saccharomyces cerevisiae S288C.

Annotated activities:
- PUS9 acts in tRNA pseudouridine synthesis [mutant phenotype: PMID 15466869]
- PUS9 has pseudouridine synthase activity [direct assay: PMID 15466869]
Other statements:
- PUS9 (located in cytoplasm) [high throughput direct assay: PMID 14562095]
- PUS9 (located in mitochondrion) [match to sequence model: PMID 15466869]
- PUS9 (located in nucleus) [high throughput direct assay: PMID 14562095]